MNXR116247: retinal oxidase

Reaction: NADH + all-trans-retinoate = an all-trans retinol-[cellular-retinol-binding-protein] + NAD(+) + H2O
Not balanced or not checked.
Compounds:
- NADH (MNXM10; chebi:57945), C21H27N7O14P2, charge -2, SMILES NC(=O)C1=CN([C@@H]2O[C@H](COP(=O)([O-])OP(=O)([O-])OC[C@H]3O[C@@H](N4C=NC5=C4N=CN=C5N)[C@H](O)[C@@H]3O)[C@@H](O)[C@H]2O)C=CC1
- all-trans-retinoate (MNXM1364381; chebi:35291), C20H27O2, charge -1, SMILES CC1=C(/C=C/C(C)=C/C=C/C(C)=C/C(=O)[O-])C(C)(C)CCC1
- an all-trans retinol-[cellular-retinol-binding-protein] (MNXM7208; metacycM:CRPB-all-trans-Retinol), C20H30O*, charge 0, SMILES [*]~OC/C=C(C)/C=C/C=C(C)/C=C/C1=C(C)CCCC1(C)C
- NAD(+) (MNXM8; chebi:57540), C21H26N7O14P2, charge -1, SMILES NC(=O)C1=CC=C[N+]([C@@H]2O[C@H](COP(=O)([O-])OP(=O)([O-])OC[C@H]3O[C@@H](N4C=NC5=C4N=CN=C5N)[C@H](O)[C@@H]3O)[C@@H](O)[C@H]2O)=C1
- H2O (WATER; mnx:WATER), H2O, charge 0, SMILES [H]O[H]
EC numbers: 1.17.1; 1.17.3.-

The same reaction in each source database:
- MetaCyc RETINAL-OXIDASE-RXN (retinal oxidase; retinal:oxygen oxidoreductase; retinene oxidase): an all-trans retinol-[cellular-retinol-binding-protein] + H2O + NAD+ => all-trans-retinoate + NADH + H+
- ModelSEED rxn20773 (retinene oxidase; RETINAL-OXIDASE-RXN.c; retinal oxidase; retinal:oxygen oxidoreductase): H2O + NAD + CRPB-all-trans-Retinol = NADH + 4 H+ + Tretin M
